Pathway: D-alanine degradation
Organism: Chromohalobacter israelensis (strain ATCC BAA-138 / DSM 3043 / CIP 106854 / NCIMB 13768 / 1H11) (Chromohalobacter salexigens)

Class: Amino-acid degradation

Sub-pathway: NH(3) and pyruvate from D-alanine
Step 1 of 1: D-amino acid dehydrogenase, gene dadA (Csal_1318), UniProt Q1QXY5, EC 1.4.99.-
  a D-alpha-amino acid + A + H2O = a 2-oxocarboxylate + AH2 + NH4(+) [RHEA:18125]
  Cofactors: FAD
